One subsystem of Curated model of A. baumannii AYE (BioModels MODEL2406250007), a genome-scale metabolic model of Acinetobacter baumannii AYE: 2 reactions and 1 gene.

1. L-leucine transport via ABC system
   ATP [cytosol] + H2O [cytosol] + L-Leucine [extracellular space] → ADP [cytosol] + H+ [cytosol] + L-Leucine [cytosol] + Phosphate [cytosol]
   Rhea 29810, 29808; MetaNetX MNXR101054

2. L leucine reversible transport via proton symport
   H+ [extracellular space] + L-Leucine [extracellular space] → H+ [cytosol] + L-Leucine [cytosol]
   Genes: ABAYE_RS08425
   MetaNetX MNXR101055

Subsystem: LEU transport